# ITCH-MAP3K7-NDFIP1 complex

Organism: Homo sapiens
Source: CORUM
Cell line: HEK293 cells
Purification: anti tag coimmunoprecipitation
Reference: PMID 25632008

Subunits (3):
- MAP3K7 (mitogen-activated protein kinase kinase kinase 7): Mitogen-activated protein kinase kinase kinase 7
- NDFIP1 (Nedd4 family interacting protein 1): NEDD4 family-interacting protein 1
- ITCH (itchy E3 ubiquitin protein ligase): E3 ubiquitin-protein ligase Itchy homolog

Functions: inflammatory response
